Transcriptome analysis of MBD5-associated neurodevelopmental disorder (MAND) neural progenitor cells reveals dysregulation of autism-associated genes
Transcriptome analysis of MBD5-associated neurodevelopmental disorder (MAND) neural progenitor cells reveals dysregulation of autism-associated genes. Sureni V. Mullegama, et al. Sci Rep. 2021;11:11295. PMC8163803, F6

Schematic model of the possible role of MBD5 in regulation of glutathione, apoptosis, and Notch signaling pathway.

Automatic matches of the figure's words to Homo sapiens gene names (unchecked): MBD5, FOXG1, CHAC2
Automatic matches of the figure's words to Mus musculus gene names (unchecked): Mbd5, Foxg1, Chac2
